The Putative Bacillus Transporter or Unknown Function (BTUF) Family (TC 9.A.22)
============================================================

Transporter Classification Database family. Class 9: Incompletely Characterized Transport Systems; subclass 9.A: Recognized transporters of unknown biochemical mechanism. Superfamily: Putative MusI Hydrolase (MusI) Superfamily. 27 transport systems.

9.A.22.1.1  The NhaE Na+/K+:H+ antiporter. The gene encoding this protein is adjacent to genes encoding a GntR transcriptional regulator, two ABC ATPases designated NatA1 and NatA2 and an ABC membrane protein designated NatB, all possibly within a single operon.
  Example: NhaE (orf 14) of Bacillus pseudofirmus [Bacteria]
  Substrates: sodium(1+), potassium(1+), hydron
  Protein: O87561 - NhaE - Bacillus pseudofirmus - 6 TMS - Cell membrane / Multi-pass membrane protein
  PMIDs: 10356997

9.A.22.1.2  Hypothetical protein. The encoding gene is adjacent to genes encoding a GntR transcriptional regulator (Q9KDP7), two ABC ATPases (Q9KDP6 and 7) and a putative ABC membrane protein (Q9KDP5), all possibly in a single operon.
  Example: HP of Bacillus halodurans [Firmicutes]
  Protein: Q9KDP8 - BH1163 protein - Bacillus halodurans (strain ATCC BAA-125 / DSM 18197 / FERM 7344 / JCM 9153 / C-125) - 6 TMS

9.A.22.1.3  Hypothetical protein. Encoded by a gene adjacent to genes encoding a GntR transcriptional regulator, a similar membrane protein with 6 TMSs in a 2 + 4 arrangement, followed by two genes encoding two ABC ATPases annotated as NatA1 and A2, followed by a membrane protein annotated as NatB2. These genes may all be in a single operon.
  Example: HP of Bacillus cellulosilyticus [Firmicutes]
  Protein: E6TQK3 - Putative uncharacterized protein - Bacillus cellulosilyticus (strain ATCC 21833 / DSM 2522 / FERM P-1141 / JCM 9156 / N-4) - 6 TMS

9.A.22.1.4  Uncharacterized protein of 241 aas and 6 TMSs.
  Example: UP of Alkalibacillus haloalkaliphilus
  Protein: WP_017185054.1 - hypothetical protein - Alkalibacillus haloalkaliphilus - 6 TMS

9.A.22.1.5  Uncharacterized protein of 251 aas and 6 TMSs in a 2 + 4 TMS arrangement.
  Example: UP of Salilacibacter sp. NKC3-5
  Protein: WP_142089185.1 - hypothetical protein - Salilacibacter sp. NKC3-5 - 6 TMS

9.A.22.1.6  Uncharacterized protein of 243 aas and 6 TMSs in a 2 + 2 + 2 TMS arrangement.
  Example: UP of Geomicrobium sp. JCM 19039
  Protein: WP_042429236.1 - hypothetical protein - Geomicrobium sp. JCM 19039 - 6 TMS

9.A.22.1.8  Putative 3-component ABC transporter with two membrane proteins, both of 6 TMSs in a 2 + 4 TMS arrangement and a single ATPase. This system is encoded by 3 genes that are adjacent to each other and a GntR transcription factor gene, and also to a putative Na+ ABC efflux system, NatAB (see 3.A.1.115.4; Cheng et al. 1997).
  Example: Putative 3 component ABC transport system with two membrane proteins (E6TQK3 and 4), and one ATPase (E6TQK6), possibly regulated at the GntR-type transcriptional factor (E6TQK5) of Evansella cellulosilytica (Bacillus cellulosilyticus)
  Proteins: E6TQK4 - Uncharacterized protein - Evansella cellulosilytica (strain ATCC 21833 / DSM 2522 / FERM P-1141 / JCM 9156 / N-4) - 6 TMS; E6TQK3 - Putative uncharacterized protein - Bacillus cellulosilyticus (strain ATCC 21833 / DSM 2522 / FERM P-1141 / JCM 9156 / N-4) - 6 TMS; E6TQK6 - ABC transporter related protein - Evansella cellulosilytica (strain ATCC 21833 / DSM 2522 / FERM P-1141 / JCM 9156 / N-4) - 1 TMS

9.A.22.2.1  Uncharacterized protein of 243 aas and 6 TMSs.
  Example: UP of Bacillus clausii [Firmicutes]
  Protein: Q5WB10 - Putative uncharacterized protein - Bacillus clausii (strain KSM-K16) - 6 TMS

9.A.22.2.2  Uncharacterized protein of 240 aas ans 6 TMSs
  Example: UP of Alkalihalobacillus lonarensis
  Protein: WP_090774643.1 - hypothetical protein - Alkalihalobacillus lonarensis - 6 TMS

9.A.22.3.1  Uncharacterized 6 TMS protein. Clearly a member of the 9.A.22 family, but also exhibits sequence similarity to the second half (TMSs 7 - 12) of the MFS permease, 2.A.1.62.3.
  Example: UP of Paenibacillus terrae [Firmicutes]
  Protein: G7VW71 - Putative uncharacterized protein - Paenibacillus terrae (strain HPL-003) - 6 TMS

9.A.22.3.2  Uncharacterized protein of 235 aas and 6 TMSs.
  Example: UP of Thermoactinomyces sp. DSM 45892
  Protein: SDY93042.1 - hypothetical protein SAMN05444416_11052 - Thermoactinomyces sp. DSM 45892 - 6 TMS

9.A.22.3.3  Uncharacterized protein of 249 aas and 6 TMSs.
  Example: UP of Salinibacillus kushneri
  Protein: SET53670.1 - hypothetical protein SAMN05421676_105225 - Salinibacillus kushneri - 6 TMS

9.A.22.3.4  Uncharacterized protein of 229 aas and 6 TMSs.
  Example: UP of Thermomicrobiales bacterium (activated sludge metagenome)
  Protein: MCA9833143.1 - hypothetical protein KC435_04305 - Thermomicrobiales bacterium - 6 TMS

9.A.22.3.5  Uncharacterized protein of 241 aas and 6 TMSs
  Example: UP of Paenibacillus montaniterrae
  Protein: WP_213515024.1 - hypothetical protein - Paenibacillus montaniterrae - 6 TMS

9.A.22.3.6  Uncharacterized protein of 248 aas and 6 TMSs in a 2 + 3 + 1 TMS arrangement.
  Example: UP of Hazenella coriacea
  Protein: WP_131924633.1 - hypothetical protein - Hazenella coriacea - 6 TMS

9.A.22.4.1  Uncharacterized protein of 237 aas and 6 TMSs.
  Example: UP of Chryseobacterium gleum
  Protein: D7W4Z8 - Uncharacterized protein - Chryseobacterium gleum ATCC 35910 - 6 TMS

9.A.22.4.2  Uncharacterized protein of 224 aas and 6 TMSs
  Example: UP of Sphingopyxis sp. MC1
  Protein: N9UUM3 - Uncharacterized protein - Sphingopyxis sp. MC1 - 4 TMS

9.A.22.4.3  Uncharacterized protein of 229 aas and 6 TMSs
  Example: UP of Ensifer adhaerens (Sinorhizobium morelense)
  Protein: I0FX81 - Uncharacterized protein - Ensifer adhaerens - 6 TMS

9.A.22.5.1  Uncharacterized protein of 300 aas and 6 TMSs in a 2 + 2 + 2 TMS arrangement.
  Example: UP of Candidatus Peribacter riflensis (groundwater metagenome)
  Protein: ALM10112.1 - Uncharacterized protein PeribacterA2_0747 - Candidatus Peribacter riflensis - 6 TMS

9.A.22.5.2  Uncharacterized protein of 358 aas and 6 TMSs in a 2 + 2 + 2 TMS arrangement.
  Example: UP of Candidatus Gracilibacteria bacterium CG2_30_37_12 (groundwater metagenome)
  Protein: OIP54416.1 - hypothetical protein AUK10_00905 - Candidatus Gracilibacteria bacterium CG2_30_37_12 - 6 TMS

9.A.22.5.3  Uncharacterized protein of 318 aas and 7 or 6 TMSs in a 2 + 2 + 2 or 3 TMS arrangement.
  Example: UP of Candidatus Magasanikbacteria bacterium (groundwater metagenome)
  Protein: PIZ95363.1 - hypothetical protein COX81_00990 - Candidatus Magasanikbacteria bacterium CG_4_10_14_0_2_um_filter_37_12 - 7 TMS

9.A.22.5.4  Uncharacterized protein of 343 aas and 7 TMSs in a 2 + 2 + 3 TMS arrangement.
  Example: UP of Anaerolineales bacterium (bioreactor metagenome)
  Protein: MBL8080754.1 - hypothetical protein JNM55_22470 - Anaerolineales bacterium - 7 TMS

9.A.22.5.5  Uncharacterized protein of 349 aas and 7 TMSs in a 1 + 2 + 2 + 2 TMS arrangement.
  Example: UP of Microgenomates group bacterium
  Protein: KKR09783.1 - hypothetical protein UT38_C0021G0012 - Microgenomates group bacterium GW2011_GWA2_39_19 - 7 TMS

9.A.22.5.6  Uncharacterized protein of 375 aas and 6 TMSs in a 2 + 2 + 2 TMS arrangement.
  Example: UP of Coriobacteriia bacterium (volcano metagenome)
  Protein: MBW6468480.1 - hypothetical protein K0B85_04895 - Coriobacteriia bacterium - 6 TMS

9.A.22.5.7  Uncharacterized protein of 403 aas and 6 TMSs
  Example: UP of Hazenella coriacea
  Protein: WP_131923057.1 - hypothetical protein - Hazenella coriacea - 6 TMS

9.A.22.5.8  Uncharacterized protein of 452 aas and 6 or 7 TMSs in a 2 + 2 + 2 or 3 TMS arrangement.
  Example: UP of Haloprofundus marisrubri
  Protein: WP_058582660.1 - hypothetical protein - Haloprofundus marisrubri - 8 TMS

9.A.22.5.9  Uncharacterized protein of 397 aas and 6 or 7 TMSs in a 2 + 2 + 2 or 3 TMS arrangement.
  Example: UP of Leptospiraceae bacterium (activated sludge metagenome)
  Protein: MCB1168746.1 - hypothetical protein KDK25_00345 - Leptospiraceae bacterium - 6 TMS